A drug

Properties:
  Formula: C10H15N2O7P
  Exact mass: 306.0617
  Mol weight: 306.21

Efficacy:
  Antiparkinsonian

Class:
  Neuropsychiatric agent
  DG01967  Antiparkinson agent

The drug described above: Foscarbidopa (USAN/INN)
KEGG drug D12057

Classification:
  Drug groups > Neuropsychiatric agent > DG01967  Antiparkinson agent > DG03153  Foscarbidopa

Comment:
  Treatment of Parkinson's disease
  Chemical structure group: DG03153
  Product (mixture): D12494<JP/US>

Cross-references:
  CAS: 1907685-81-7
  PubChem: 497620470
